Organism: Homo sapiens

Regulation collected from pathway and interaction resources:
1. Binding partners, no direction known: PIWIL1 [DIP, HINT; PMID 20937909, 31288074, 33961781]; ZBTB34 [HINT, HuRI, IntAct; PMID 33961781, 32296183]

Intercellular roles and location: intracellular, transmembrane

Target: TDRKH
Identifier: Q9Y2W6
Protein name: Tudor and KH domain-containing protein